IGLV3-19: pathway-derived functional interactions
Reactome functional interaction network. Organism: Homo sapiens.

- IGLV3-19 acts on [catalysis, same complex, shared input] VAV2, VAV3.
- IGLV3-19 acts on [catalysis] C2, C4A, C4B, GAB2, GRAP2, ITK, LAT, LAT2, LCP2, PRKCQ, RAC1, SHC1, TEC.
- IGLV3-19 acts on and is acted on by [activation, catalysis, same complex, shared input] C1QA, C1QB, C1QC.
- IGLV3-19 acts on and is acted on by [catalysis, same complex, shared input] BLNK, BTK, CD247, CD3G, CD79A, CD79B, FCGR1A, FCGR2A, FCGR3A, GRB2, IGHD, IGHG1, IGHG2, IGHG3, IGHG4, IGHM, IGHV, IGHV1-2, IGHV1-46, IGHV1-69, IGHV2-5, IGHV2-70, IGHV3-11, IGHV3-13, IGHV3-23, IGHV3-30, IGHV3-33, IGHV3-48, IGHV3-53, IGHV3-7, IGHV3-9, IGHV4-34, IGHV4-39, IGHV4-59, IGHV7-81, IGLC1, IGLC2, IGLC3, IGLC6, IGLC7, NCK1, PLCG1, PLCG2, SH3KBP1, SOS1, VAV1.
- IGLV3-19 acts on and is acted on by [catalysis, shared input] IGKC, IGKV1-12, IGKV1-16, IGKV1-17, IGKV1-33, IGKV1-39, IGKV1-5, IGKV1D-12, IGKV1D-16, IGKV2-29, IGKV2-30, IGKV2D-28, IGKV2D-30, IGKV2D-40, IGKV3-11, IGKV3-15, IGKV3-20, IGKV3D-20, IGKV4-1, IGKV5-2, IGLV, IGLV1-40, IGLV1-44, IGLV1-47, IGLV1-51, IGLV2-11, IGLV2-14, IGLV2-23, IGLV2-8, IGLV3-1, IGLV3-21, IGLV3-25, IGLV3-27, IGLV6-57, IGLV7-43, V1-11, V1-13, V1-16, V1-20, V1-3, V1-5, V1-7, V1-9, V2-11, V2-15, V2-17, V2-19, V2-8, V3-2, V3-3, V3-4, V4-1, V4-2, V4-6, V5-1, V5-4, V5-6.
- IGLV3-19 inhibits (-) and is acted on by [catalysis, inhibition, same complex] LYN.
- IGLV3-19 inhibits (-) and is acted on by [catalysis, inhibition] BLK, FYN.
- IGLV3-19 is acted on by [activation] CRP.
- IGLV3-19 is acted on by [catalysis, inhibition, same complex, shared input] SYK.
- IGLV3-19 is acted on by [catalysis] FGR, HCK, SRC, YES1.
- IGLV3-19 is functionally linked, without direction, to [same complex, same reaction, shared input] CD22, PTPN6.
- IGLV3-19 is functionally linked, without direction, to [same complex, shared input] CRK, DOCK1, ELMO1, ELMO2, FCAMR, FCER1A, FCER1G, FCGR2B, MS4A2, PIK3CA, PIK3CB, PIK3R1, PIK3R2, SERPING1.
- IGLV3-19 is functionally linked, without direction, to [same complex] AMBP, C1R, C1S, IGHA1, IGHA2, IGHE, JCHAIN.
- IGLV3-19 is functionally linked, without direction, to [shared input] ACTR2, ACTR3, ARPC1A, ARPC1B, ARPC2, ARPC3, ARPC4, ARPC5, MYH2, MYO1C.